L2hgdh: innate immunity interactions
Curated in InnateDB. Organism: Mus musculus.

Stat4 interacts with L2hgdh (transcriptional regulation; L2hgdh dna). chromatin immunoprecipitation array, CD4-positive helper T cell, PMID 19710469